NUP214: innate immunity interactions
Curated in InnateDB. Organism: Homo sapiens.

NUP214 interacts with Stat3 (physical association). pull down, epithelial cell, embryonic kidney cell line, PMID 24013128
STAT1 physically interacts with NUP214 (physical interaction). far western blotting, PMID 15210729